Organism: Homo sapiens
Source: miRTarBase
Content: experimentally tested microRNA to target interactions; genes are those of the organism named

Repressed targets with strong evidence (8):
- CCND1 (cyclin D1): Luciferase reporter assay, Western blotting, RNA-seq, ELISA; PMID 34197043
- CCNG2 (cyclin G2): Luciferase reporter assay; PMID 25309979
- DAB2 (DAB adaptor protein 2): Luciferase reporter assay; PMID 26273410
- DUSP2 (dual specificity phosphatase 2): Luciferase reporter assay (site GGGGUUGGAAACUUAGCACUUUA); PMID 33660100
- METTL3 (methyltransferase 3, N6-adenosine-methyltransferase complex catalytic subunit): Luciferase reporter assay; PMID 33660100
- MMP3 (matrix metallopeptidase 3): Immunofluorescence, Luciferase reporter assay, qRT-PCR, Western blot; PMID 25818544
- NEDD4L (NEDD4 like E3 ubiquitin protein ligase): Luciferase reporter assay, qRT-PCR, Western blot; PMID 26581907
- PDCD4 (programmed cell death 4): Luciferase reporter assay (site G----CACUUU, GCACUUU); PMID 27021515

Weak evidence from CLASH, PMID 23622248 (197):
AAGAB, ABR, ACIN1, ACLY, ACSL1, ACTB, ACTN1, ADRM1, ADSL, AGO1, ALS2, ANAPC7, ANKRD27, ARFGAP1, ARFGAP3, ARHGEF33, ATAD5, ATIC, ATP1A1, BAP1, BMPR2, C1orf21, C1QBP, CASP2, CBR1,
CCDC22, CCNY, CDC20, CDC42, CENPF, CIT, CNOT1, CSAG1, CTC1, CTTNBP2NL, CUL2, CYCS, DAZAP1, DENND11, DHFR, DHX30, DHX9, DIDO1, DMTN, DMWD, DNAJC5, DOCK5, EEF1A1, EEF1D, EIF1AD,
EIF2AK1, EIF4A1, EIF4ENIF1, EIF4H, ELP1, ENAH, ENO2, EPHB4, EXOC4, FAM120A, FAM193B, FAM50A, FAM89B, FAR1, FCSK, FDXACB1, FKBP3, FKBP5, FYN, GANAB, GCAT, GLUD1, GOT2, GPR162, H3-3B,
HACL1, HASPIN, HEYL, HMMR, HNRNPUL1, HSP90AB1, HSPA5, HUWE1, HYOU1, IFT140, INPP5D, IRAK1, ITPRIP, JMJD8, KANSL3, KIAA1549L, KIAA1671, KLHDC3, LAMA4, LRBA, LRIG3, LRP3, LRRC34, LRRC41, MAFG,
MAP2K1, MAPRE1, MCM3, MCM7, MON1B, MRPL49, MTSS2, MYCBP, MYPOP, NASP, NCAPD2, NCOA4, NCSTN, NEMP1, NFKBIL1, NPM1, NUCKS1, NUP160, NUP62, OTUB1, OXA1L, PALS1, PAMR1, PARD3, PARP1,
PDS5A, PFDN2, PITRM1, PLEKHG4, POMGNT1, PPP1R12A, PPP1R13B, PRPF8, PRRC2A, PSMD13, PTPN9, PUF60, QTRT2, RAB13, RAB34, RABGAP1, RBM15B, RGPD5, RPL5, RRP12, RUNDC3B, SAMD4B, SC5D, SCAP, SCN1A,
SCRIB, SEL1L3, SERBP1, SF3B2, SIN3A, SLC25A23, SLC35A4, SMC1A, SPTAN1, SREBF1, STAT5B, SUCLA2, SUFU, SUPT5H, SURF4, TAGLN2, TARDBP, TCOF1, TESK2, TEX261, THUMPD3, TIAM1, TLK2, TMEM42, TOMM20,
TPD52L2, TPRG1L, TRIM28, TRIO, TSLIG3A, TULP3, TUT1, UBA2, UBAP2L, UBE2Q1, UBE2R2, UNC45A, USF1, UTP14C, VARS1, WASH3P, WDR77, WNK1, ZC3H18, ZNF44, ZNF703, ZNFX1

Weak evidence from HITS-CLIP, PMID 19536157 (8):
DNAJC28 GPAT4 GRIK3 NEUROD1 SAMD4A SCN7A SH2D5 YPEL1

Weak evidence from HITS-CLIP, PMID 23313552 (5):
CRCP, GARRE1, PHLDA2, TECPR2, LMBR1L

Weak evidence from HITS-CLIP, PMID 23824327 (15):
TMEM59, ZNF573, HRK, SNX9, KLF8, HHAT, MSH5, SENP8, ELAVL3, TRPM7, PEAR1, NCBP3, FER, SRCAP, MYO1F

Weak evidence from HITS-CLIP, PMID 24906430 (2):
PDYN, ZNF790

Weak evidence from HITS-CLIP, PMID 27418678 (1):
- EAF1 (ELL associated factor 1)

Weak evidence from HITS-CLIP, PMID 28735896 (1):
ARHGAP31

Weak evidence from PAR-CLIP, PMID 20371350 (5):
- AGO4 (argonaute RISC component 4)
- DCAF8 (DDB1 and CUL4 associated factor 8)
- EIF4EBP1 (eukaryotic translation initiation factor 4E binding protein 1)
- PLXNA4 (plexin A4)
- RNF4 (ring finger protein 4)

Weak evidence from PAR-CLIP, PMID 21572407 (1):
TMEM245

Weak evidence from PAR-CLIP, PMID 22012620 (10):
- BLCAP (BLCAP apoptosis inducing factor)
- FAM174B (family with sequence similarity 174 member B)
- FOXH1 (forkhead box H1)
- KMT2C (lysine methyltransferase 2C)
- MYCN (MYCN proto-oncogene, bHLH transcription factor)
- PDIK1L (PDLIM1 interacting kinase 1 like)
- PIWIL2 (piwi like RNA-mediated gene silencing 2)
- SELENOS (selenoprotein S)
- SV2B (synaptic vesicle glycoprotein 2B)
- VANGL1 (VANGL planar cell polarity protein 1)

Weak evidence from PAR-CLIP, PMID 22100165 (5):
SETD9, GPHRA, SMURF2, GPHRB, CANX

Weak evidence from PAR-CLIP, PMID 22291592 (1):
- UNC5C (unc-5 netrin receptor C)

Weak evidence from PAR-CLIP, PMID 23446348 (2):
- ARID2 (AT-rich interaction domain 2)
- ARHGAP42 (Rho GTPase activating protein 42)

Weak evidence from PAR-CLIP, PMID 23592263 (2):
CCDC86, VMA22

Weak evidence from PAR-CLIP, PMID 26701625 (7):
CCDC127, CXCL5, SEC14L4, POTEM, STK35, POTEG, NSUN4

Weak evidence from PAR-CLIP, PMID 27292025 (2):
GPRIN2, RTCB

microRNA: hsa-miR-93-3p
